GSK3235025
Homo sapiens, Comparative Toxicogenomics Database, MeSH C000599896

GSK3235025 results in decreased expression of protein:
- HIF1A, SLC2A1 (PMID 31712395)
- MYC, PRMT5 (PMID 31694585)

GSK3235025 results in decreased phosphorylation of protein:
- AKT1, MTOR, RPS6 (PMID 31712395)

GSK3235025 results in decreased secretion of protein:
- IFNG, IL2 (PMID 31712395)

GSK3235025 results in decreased activity of protein:
- PRMT5 (PMID 25915199)

GSK3235025 results in increased expression of protein:
- TP53 (PMID 31712395)

Interactions in context:
- IL7 protein inhibits the reaction [GSK3235025 results in decreased phosphorylation of AKT1 protein] (PMID 31712395)
- GSK3235025 inhibits the reaction [Oxygen deficiency results in decreased expression of HMOX1 protein] (PMID 31885778)
- GSK3235025 affects the splicing of and affects the expression of MDM4 mRNA alternative form (PMID 31712395)
- GSK3235025 inhibits the reaction [Oxygen deficiency results in decreased expression of NFE2L2 protein] (PMID 31885778)

Effects on cell and tissue processes:
- GSK3235025 results in decreased canonical glycolysis, in CD8-Positive T-Lymphocytes (PMID 31712395)
- GSK3235025 results in decreased CD8-positive, alpha-beta T cell proliferation, in CD8-Positive T-Lymphocytes (PMID 31712395)
- IL7 protein inhibits the reaction [GSK3235025 results in decreased CD8-positive, alpha-beta T cell proliferation], in CD8-Positive T-Lymphocytes (PMID 31712395)
- GSK3235025 results in decreased glucose import, in CD8-Positive T-Lymphocytes (PMID 31712395)
- GSK3235025 results in decreased glucose metabolic process, in CD8-Positive T-Lymphocytes (PMID 31712395)
- GSK3235025 results in decreased I-kappaB kinase/NF-kappaB signaling, in Cell Line, Tumor (PMID 29158558)
- GSK3235025 results in decreased IRES-dependent translational initiation of linear mRNA, in Cell Line, Tumor (PMID 31473880)
- GSK3235025 results in increased negative regulation of cell population proliferation, in Breast, Cell Line, Tumor (PMID 30957988)
- GSK3235025 results in increased positive regulation of apoptotic process, in Cell Line, Tumor (PMID 31694585)
- GSK3235025 results in increased positive regulation of apoptotic process, in Breast, Cell Line, Tumor (PMID 30957988)
- [GSK3235025 results in decreased expression of PRMT5 protein] inhibits the reaction [[Oxygen deficiency results in increased positive regulation of hydrogen peroxide biosynthetic process] which results in increased abundance of Hydrogen Peroxide], in Kidney (PMID 31885778)
- GSK3235025 inhibits the reaction [Oxygen deficiency results in increased pyroptosis], in Kidney, Cell Line (PMID 31885778)
- [GSK3235025 results in decreased expression of PRMT5 protein] inhibits the reaction [Oxygen deficiency results in increased pyroptosis], in Kidney, Cell Line (PMID 31885778)
- GSK3235025 affects regulation of cell cycle, in Breast, Cell Line, Tumor (PMID 30957988)
- GSK3235025 results in decreased T cell activation involved in immune response, in CD8-Positive T-Lymphocytes (PMID 31712395)
